BRD3OS (Homo sapiens): relations recorded in Comparative Toxicogenomics Database
Pathway Commons computed the links between genes from records about chemicals. Many just mean that two genes share a chemical or a treatment in the cited papers.

BRD3OS has its expression controlled by NOG [PMID 27188386].
BRD3OS is affected by acrylamide [PMID 32763439]; all-trans-retinoic acid [PMID 23724009]; aristolochic acid A [PMID 33212167]; avobenzone [PMID 31016361]; benzo[a]pyrene [PMID 27901495]; benzo[a]pyrene diol epoxide I [PMID 20018196]; bisphenol A [PMID 31601247]; dorsomorphin [PMID 27188386]; gold molecular entity [PMID 34973136]; iron dichloride [PMID 35984750]; phenylmercury acetate [PMID 27188386]; silicon dioxide [PMID 25351596]; sunitinib [PMID 31533062]; tert-butyl hydroperoxide [PMID 15336504]; valproic acid [PMID 23179753, 25979313, 27188386].